Curated chemical-gene interactions, Comparative Toxicogenomics Database
Organism: Bos taurus

Interactions in context:
- the compound inhibits the reaction [[cobaltous chloride results in increased expression of and results in increased activity of HMOX1 protein] which results in increased abundance of Peroxides] (PMID 19666846)

Compound: chromium mesoporphyrin (MeSH C427471)
